MAGI1 (Homo sapiens): relations recorded in Comparative Toxicogenomics Database
Pathway Commons computed the links between genes from records about chemicals. Many just mean that two genes share a chemical or a treatment in the cited papers.

MAGI1 controls expression of RAP1A [PMID 32198055]; RAPGEF2 [PMID 32198055]; RASSF5 [PMID 32198055].
MAGI1 has its expression controlled by MIR486-1 [PMID 32198055]; PIK3CA [PMID 20453058].
MAGI1 has its state changed by ABCB1 [PMID 25728017, 28903495]; ALAD [PMID 16341691, 19515364, 20510440, 28903495, 30025905, 30081045]; ALDH2 [PMID 28212632, 28903495]; AQP7 [PMID 11972053, 32406909]; AQP9 [PMID 11972053, 19341753, 32406909]; AS3MT [PMID 28537708, 32406909]; BACH1 [PMID 28903495, 36096218]; CTSL [PMID 23968587, 32406909]; GCLM [PMID 25728017, 28903495]; GSTO1 [PMID 16930657, 32406909]; GSTT1 [PMID 25728017, 28903495]; HECTD4 [PMID 28212632, 28903495]; MT2A [PMID 22005883, 28903495]; MYL2 [PMID 28212632, 28903495]; PNP [PMID 12928150, 19248796, 32406909]; SLC11A2 [PMID 25483413, 28903495]; SLC4A7 [PMID 17687451, 28903495]; SLCO1B1 [PMID 16479312, 32406909]; STIM1 [PMID 24953315, 28903495]; TRPC1 [PMID 24953315, 28903495]; VDR [PMID 19515364, 20692022, 23433214, 28903495].
MAGI1 is affected by (-)-epigallocatechin 3-gallate [PMID 22079256]; Aflatoxin B2 alpha [PMID 30157460]; Arsenic [PMID 25304211]; Enterolactone [PMID 19167446]; FR900359 [PMID 37730182]; N(alpha)-methyl-L-tryptophan [PMID 31054353]; N-Nitrosopyrrolidine [PMID 32234424]; O-methyleugenol [PMID 32234424]; aflatoxin B1 [PMID 27153756, 30157460]; all-trans-retinoic acid [PMID 21934132]; aristolochic acid A [PMID 33212167]; arsenite(3-) [PMID 32406909]; benzo[a]pyrene [PMID 19770486, 20713471, 21569818, 21715664, 27901495, 32234424]; bisphenol A [PMID 31601247]; butanal [PMID 26079696]; cadmium atom [PMID 21120746]; cadmium dichloride [PMID 25851441]; caffeine [PMID 35688186]; calcitriol [PMID 16002434]; carbamazepine [PMID 24752500]; cisplatin [PMID 27392435]; coumestrol [PMID 19167446]; cyclosporin A [PMID 27989131]; cytarabine [PMID 21198554]; deguelin [PMID 33512557].
MAGI1 is affected by diclofenac [PMID 24752500]; dioxygen [PMID 26516004]; doxorubicin [PMID 29803840]; fulvestrant [PMID 31601247]; gemcitabine [PMID 17039268]; hemin [PMID 32198055]; hydroquinone [PMID 32198055]; lead(0) [PMID 28903495]; leflunomide [PMID 28988120]; methylmercury chloride [PMID 23103053, 23179753, 28001369]; nickel atom [PMID 24768652, 25583101]; nickel sulfate [PMID 22714537]; paracetamol [PMID 21420995, 33387578]; perfluorooctanoic acid [PMID 35266797]; picoxystrobin [PMID 33512557]; potassium chromate [PMID 22079256]; rotenone [PMID 33512557]; silicon dioxide [PMID 25895662]; sodium arsenite [PMID 34032870]; sulindac sulfide [PMID 12734198]; valproic acid [PMID 26272509, 29154799]; zinc sulfate [PMID 16330358].
MAGI1 is in a complex with G3BP1.